# SOX2 (SRY-box transcription factor 2)

Organism: Homo sapiens
Source: OmniPath curated transcription factor targets

Targets, with the resources that list them (24):
- MKI67 (marker of proliferation Ki-67): CollecTRI, DoRothEA, TRRUST; PMID 20739473
- RHO (rhodopsin): CollecTRI, DoRothEA, ReMap, TRRUST; PMID 20739473
- DKK1 (dickkopf Wnt signaling pathway inhibitor 1): CollecTRI, DoRothEA, ExTRI, NTNU.Curated, TRRUST; PMID 22015605
- FGF4 (fibroblast growth factor 4): CollecTRI, DoRothEA, ExTRI, GEREDB, NTNU.Curated, Pavlidis2021, TFactS, TRRUST; PMID 10801796, 11584012, 12488456, 12514105, 14659890, 15349837, 16077994, 16523502 and 6 more
- POU4F2 (POU class 4 homeobox 2): CollecTRI, DoRothEA, TRRUST; PMID 20739473
- TUBB3 (tubulin beta 3 class III): CollecTRI, DoRothEA, TRRUST; PMID 20739473
- CCND1 (cyclin D1): CollecTRI, DoRothEA, ExTRI, NTNU.Curated, PAZAR, Pavlidis2021, TRRUST; PMID 18456656, 25482558
- L1TD1 (LINE1 type transposase domain containing 1): CollecTRI, DoRothEA, TRRUST; PMID 22162396
- LHX3 (LIM homeobox 3): CollecTRI, DoRothEA, ExTRI, NTNU.Curated, TRRUST; PMID 18407919
- PLAC1 (placenta associated 1): CollecTRI, DoRothEA, TRRUST; PMID 21304604
- PGA5 (pepsinogen A5): CollecTRI, DoRothEA, TRRUST; PMID 17136346
- NANOGP1 (Nanog homeobox pseudogene 1): KEGG
- VIM (vimentin): CollecTRI, DoRothEA, TRRUST; PMID 20739473
- ABCC6 (ATP binding cassette subfamily C member 6): CollecTRI, DoRothEA, ExTRI, NTNU.Curated, PAZAR, SIGNOR, TRRUST; PMID 21531766
- MMP3 (matrix metallopeptidase 3): CollecTRI, DoRothEA, TRRUST; PMID 22184093
- NTRK3 (neurotrophic receptor tyrosine kinase 3): CollecTRI, DoRothEA, ExTRI, NTNU.Curated, PAZAR, TRRUST; PMID 22265740
- ABCC3 (ATP binding cassette subfamily C member 3): CollecTRI, DoRothEA, NTNU.Curated, SIGNOR, TRRUST; PMID 21531766
- NANOGP8 (Nanog homeobox retrogene P8): KEGG
- ISL1 (ISL LIM homeobox 1): CollecTRI, DoRothEA, JASPAR, TRRUST; PMID 20739473
- SEMA6A (semaphorin 6A): CollecTRI, DoRothEA, TRRUST; PMID 17671748
- BMP4 (bone morphogenetic protein 4): CollecTRI, DoRothEA, ExTRI, NTNU.Curated, Pavlidis2021, TRRUST; PMID 24477565, 29352015
- PAX6 (paired box 6): CollecTRI, DoRothEA, ExTRI, GEREDB, NTNU.Curated, Pavlidis2021, TRRUST; PMID 17140559, 18719084, 20739473
- ITGA6 (integrin subunit alpha 6): CollecTRI, DoRothEA, TRRUST; PMID 22311737
- ASXL1 (ASXL transcriptional regulator 1): CollecTRI, DoRothEA, ExTRI, NTNU.Curated, TRRUST; PMID 22542624
